Secondary Metabolites: enterobacterial common antigen biosynthesis 3

Organism: Pseudomonas aeruginosa PAO1
Source: PAMDB

Proteins
UDP-4-amino-4-deoxy-L-arabinose--oxoglutarate aminotransferase (arnB, PA3552)

Metabolites
Thymidine 5'-triphosphate; Coenzyme A; Glucose 1-phosphate; Oxoglutaric acid; Water; Pyrophosphate; Uridine 5'-monophosphate; Uridine diphosphate-N-acetylglucosamine; Uridine 5'-diphosphate; Hydrogen Ion; Acetyl-CoA; L-Glutamic acid; dTDP